PHF13: pathway-derived functional interactions
Reactome functional interaction network. Organism: Homo sapiens.

PHF13 is acted on by [expression control] ZBTB7A.